C1c-C5a:*-*:C1a+C2b+O1a-C1a+C2b+O5a
KEGG reaction class RC01150 (atom-type changes at the reaction centre, the different atoms and the matched atoms)

[Substrate-product pairs]
* (6S,9R)-Vomifoliol / Dehydrovomifoliol

[Reactions]
* (6S,9R)-Vomifoliol + NAD+ <=> Dehydrovomifoliol + NADH + H+ (R04412)
